A mathematical model (Homo sapiens)

Compartments: Spine (size 1e-15) GO:0043197

Species
- D: initial 4.98e-06; UniProt Q9UD71 PPP1R1B
- CDK5: initial 2e-07; UniProt Q03114 Cdk5
- D_CDK5: initial 0; UniProt Q03114 Cdk5; UniProt Q9UD71 PPP1R1B
- D75: initial 0; UniProt Q9UD71 PPP1R1B
- CK1: initial 1.66e-07; UniProt Q99PS2
- D_CK1: initial 0; UniProt Q99PS2; UniProt Q9UD71 PPP1R1B
- D137: initial 0; UniProt Q9UD71 PPP1R1B
- PKA: initial 0
- D_PKA: initial 0; UniProt Q9UD71 PPP1R1B
- D34: initial 0; UniProt Q9UD71 PPP1R1B
- D34_CDK5: initial 0; UniProt Q03114 Cdk5; UniProt Q9UD71 PPP1R1B
- D34_CK1: initial 0; UniProt Q99PS2; UniProt Q9UD71 PPP1R1B
- PP2B: initial 0; CHEBI:29108
- D34_PP2B: initial 0; CHEBI:29108; UniProt Q9UD71 PPP1R1B
- D34:75: symbol D34_75; initial 0; UniProt Q9UD71 PPP1R1B
- D34:137: symbol D34_137; initial 0; UniProt Q9UD71 PPP1R1B
- D75_CK1: symbol D75CK1; initial 0; UniProt Q99PS2; UniProt Q9UD71 PPP1R1B
- D75_PKA: initial 0; UniProt Q9UD71 PPP1R1B
- PP2A: initial 2e-07; InterPro IPR006186
- D75_PP2A: initial 0; UniProt Q9UD71 PPP1R1B; InterPro IPR006186
- PP2AP: initial 0; InterPro IPR006186
- D75_PP2AP: initial 0; UniProt Q9UD71 PPP1R1B; InterPro IPR006186
- D75:137: symbol D75_137; initial 0; UniProt Q9UD71 PPP1R1B
- D137_CDK5: initial 0; UniProt Q03114 Cdk5; UniProt Q9UD71 PPP1R1B
- D137_PKA: initial 0; UniProt Q9UD71 PPP1R1B
- D137_PP2C: initial 0; UniProt Q9UD71 PPP1R1B; InterPro IPR015655
- PP2C: initial 1.33e-07; InterPro IPR015655
- D34:75_CK1: symbol D34_75_CK1; initial 0; UniProt Q99PS2; UniProt Q9UD71 PPP1R1B
- D34:137_CDK5: symbol D34_137_CDK5; initial 0; UniProt Q03114 Cdk5; UniProt Q9UD71 PPP1R1B
- D34:75:137: symbol D34_75_137; initial 0; UniProt Q9UD71 PPP1R1B
- D75:137_PKA: symbol D75_137_PKA; initial 0; UniProt Q9UD71 PPP1R1B
- D34:75_PP2B: symbol D34_75_PP2B; initial 0; CHEBI:29108; UniProt Q9UD71 PPP1R1B
- D34:137_PP2B: symbol D34_137_PP2B; initial 0; CHEBI:29108; UniProt Q9UD71 PPP1R1B
- D34:75:137_PP2B: symbol D34_75_137_PP2B; initial 0; CHEBI:29108; UniProt Q9UD71 PPP1R1B
- D34:75_PP2A: symbol D34_75_PP2A; initial 0; UniProt Q9UD71 PPP1R1B; InterPro IPR006186
- D75:137_PP2A: symbol D75_137_PP2A; initial 0; UniProt Q9UD71 PPP1R1B; InterPro IPR006186
- D34:75:137_PP2A: symbol D34_75_137_PP2A; initial 0; UniProt Q9UD71 PPP1R1B; InterPro IPR006186
- D34:75_PP2AP: symbol D34_75_PP2AP; initial 0; UniProt Q9UD71 PPP1R1B; InterPro IPR006186
- D75:137_PP2AP: symbol D75_137_PP2AP; initial 0; UniProt Q9UD71 PPP1R1B; InterPro IPR006186
- D34:75:137_PP2AP: symbol D34_75_137_PP2AP; initial 0; UniProt Q9UD71 PPP1R1B; InterPro IPR006186
- D34:137_PP2C: symbol D34_137_PP2C; initial 0; UniProt Q9UD71 PPP1R1B; InterPro IPR015655
- D75:137_PP2C: symbol D75_137_PP2C; initial 0; UniProt Q9UD71 PPP1R1B; InterPro IPR015655
- PDE: initial 2e-06; InterPro IPR000396
- PP2Binactive: initial 3.32e-07
- D34:75:137_PP2C: symbol D34_75_137_PP2C; initial 0; UniProt Q9UD71 PPP1R1B; InterPro IPR015655
- CK1P: initial 0; UniProt Q99PS2
- CK1P_PP2B: initial 0; UniProt Q99PS2
- PDE_PKA: initial 0; InterPro IPR000396
- PDEP: initial 0; InterPro IPR000396
- PP2A_PKA: initial 0; InterPro IPR006186
- Ca: initial 0; CHEBI:29108
- PP2BinactiveCa2: initial 0; CHEBI:29108
- R2C2: initial 6.64e-06
- cAMP: initial 0; CHEBI:17489
- cAMP_R2C2: initial 0; CHEBI:17489
- cAMP2_R2C2: initial 0; CHEBI:17489
- cAMP3_R2C2: initial 0; CHEBI:17489
- cAMP4_R2C2: initial 0; CHEBI:17489
- cAMP4_R2C: initial 0; CHEBI:17489
- cAMP4_R2: initial 0; CHEBI:17489
- cAMP_PDE: initial 0; CHEBI:17489; InterPro IPR000396
- AMP: initial 0; CHEBI:16027
- cAMP_PDEP: initial 0; CHEBI:17489; InterPro IPR000396
- PP2ACa: initial 0; InterPro IPR006186
- D34:75_PP2ACa: symbol D34_75_PP2ACa; initial 0; CHEBI:29108; UniProt Q9UD71 PPP1R1B; InterPro IPR006186
- D34:75:137_PP2ACa: symbol D34_75_137_PP2ACa; initial 0; CHEBI:29108; UniProt Q9UD71 PPP1R1B; InterPro IPR006186
- D75_PP2ACa: initial 0; CHEBI:29108; UniProt Q9UD71 PPP1R1B; InterPro IPR006186
- D75:137_PP2ACa: symbol D75_137_PP2ACa; initial 0; CHEBI:29108; UniProt Q9UD71 PPP1R1B; InterPro IPR006186
- D34:75_PP2APCa: symbol D34_75_PP2APCa; initial 0; CHEBI:29108; UniProt Q9UD71 PPP1R1B; InterPro IPR006186
- PP2APCa: initial 0; CHEBI:29108; InterPro IPR006186
- D34:75:137_PP2APCa: symbol D34_75_137_PP2APCa; initial 0; CHEBI:29108; UniProt Q9UD71 PPP1R1B; InterPro IPR006186
- D75_PP2APCa: initial 0; CHEBI:29108; UniProt Q9UD71 PPP1R1B; InterPro IPR006186
- D75:137_PP2APCa: symbol D75_137_PP2APCa; initial 0; CHEBI:29108; UniProt Q9UD71 PPP1R1B; InterPro IPR006186
- PP2ACa_PKA: initial 0; CHEBI:29108; InterPro IPR006186
- Empty: initial 0; fixed

Reactions
1. D_CDK5_binding: D + CDK5 => D_CDK5
   rate = Spine * kon1 * D * CDK5
   with kon1 = 5.6e+06
2. D_CDK5_unbinding: D_CDK5 => D + CDK5
   rate = Spine * D_CDK5 * koff1
   with koff1 = 12
3. DPhospho_by_CDK5_on_75: D_CDK5 => D75 + CDK5
   rate = Spine * D_CDK5 * kcat1
   with kcat1 = 3
4. DCDK1_binding: D + CK1 => D_CK1
   rate = Spine * D * CK1 * kon2
   with kon2 = 4.4e+06
5. D_CDK1_unbinding: D_CK1 => D + CK1
   rate = Spine * koff2 * D_CK1
   with koff2 = 12
6. D_Phospho_by_CK1_on_137: D_CK1 => D137 + CK1
   rate = Spine * kcat2 * D_CK1
   with kcat2 = 3
7. D_PKA_binding: D + PKA => D_PKA
   rate = Spine * D * PKA * kon3
   with kon3 = 5.6e+06
8. D_PKA_unbinding: D_PKA => D + PKA
   rate = Spine * D_PKA * koff3
   with koff3 = 10.8
9. D_Phospho_by_PKA_on_34: D_PKA => D34 + PKA
   rate = Spine * D_PKA * kcat3
   with kcat3 = 2.7
10. D34_CDK5_binding: D34 + CDK5 => D34_CDK5
   rate = Spine * D34 * CDK5 * kon4
   with kon4 = 5.6e+06
11. D34_CK1_binding: D34 + CK1 => D34_CK1
   rate = Spine * D34 * CK1 * kon5
   with kon5 = 4.4e+06
12. D34_PP2B_binding: D34 + PP2B => D34_PP2B
   rate = Spine * D34 * PP2B * kon6
   with kon6 = 1e+07
13. D34_CDK5_unbinding: D34_CDK5 => D34 + CDK5
   rate = Spine * D34_CDK5 * koff4
   with koff4 = 12
14. D34_Phospho_by_CDK5_on_75: D34_CDK5 => D34:75 + CDK5
   rate = Spine * D34_CDK5 * kcat4
   with kcat4 = 3
15. D34_CK1_unbinding: D34_CK1 => D34 + CK1
   rate = Spine * D34_CK1 * koff5
   with koff5 = 12
16. D34_Phospho_by_CK1_on_137: D34_CK1 => D34:137 + CK1
   rate = Spine * D34_CK1 * kcat5
   with kcat5 = 3
17. D34_Dephospho_by_PP2B: D34_PP2B => D + PP2B
   rate = Spine * D34_PP2B * kcat6
   with kcat6 = 4
18. D34_PP2B_unbinding: D34_PP2B => D34 + PP2B
   rate = Spine * D34_PP2B * koff6
   with koff6 = 16
19. D75_CK1_binding: D75 + CK1 => D75_CK1
   rate = Spine * D75 * CK1 * kon7
   with kon7 = 4.4e+06
20. D75_PKA_binding: D75 + PKA => D75_PKA
   rate = Spine * D75 * PKA * kon8
   with kon8 = 5.6e+06
21. D75_PP2A_binding: D75 + PP2A => D75_PP2A
   rate = Spine * D75 * PP2A * kon9
   with kon9 = 3.8e+06
22. D75_PP2AP_binding: D75 + PP2AP => D75_PP2AP
   rate = Spine * D75 * PP2AP * kon10
   with kon10 = 1.7e+07
23. D75_CK1_unbinding: D75_CK1 => D75 + CK1
   rate = Spine * D75CK1 * koff7
   with koff7 = 12
24. D75_Phospho_by_CK1_on_137: D75_CK1 => CK1 + D75:137
   rate = Spine * D75CK1 * kcat7
   with kcat7 = 3
25. D75_Phospho_by_PKA_on_34: D75_PKA => D34:75 + PKA
   rate = Spine * D75_PKA * kcat8
   with kcat8 = 0
26. D75_PKA_unbinding: D75_PKA => D75 + PKA
   rate = Spine * D75_PKA * koff8
   with koff8 = 10.8
27. D75_dephospho_by_PP2A: D75_PP2A => D + PP2A
   rate = Spine * D75_PP2A * kcat9
   with kcat9 = 10
28. D75_PP2A_unbinding: D75_PP2A => D75 + PP2A
   rate = Spine * D75_PP2A * koff9
   with koff9 = 24
29. D75_dephospho_by_PP2AP: D75_PP2AP => D + PP2AP
   rate = Spine * D75_PP2AP * kcat10
   with kcat10 = 24
30. D75_PP2AP_unbinding: D75_PP2AP => D75 + PP2AP
   rate = Spine * D75_PP2AP * koff10
   with koff10 = 40
31. D137_CDK5_binding: D137 + CDK5 => D137_CDK5
   rate = Spine * D137 * CDK5 * kon11
   with kon11 = 5.6e+06
32. D137_PKA_binding: D137 + PKA => D137_PKA
   rate = Spine * D137 * PKA * kon12
   with kon12 = 5.6e+06
33. D137_PP2C_binding: D137 + PP2C => D137_PP2C
   rate = Spine * D137 * PP2C * kon13
   with kon13 = 7.5e+06
34. D137_CDK5_unbinding: D137_CDK5 => D137 + CDK5
   rate = Spine * D137_CDK5 * koff11
   with koff11 = 12
35. D137_Phospho_by_CDK5_on_75: D137_CDK5 => D75:137 + CDK5
   rate = Spine * D137_CDK5 * kcat11
   with kcat11 = 3
36. D137_PKA_unbinding: D137_PKA => D137 + PKA
   rate = Spine * D137_PKA * koff12
   with koff12 = 10.8
37. D137_phospho_by_PKA_on_34: D137_PKA => D34:137 + PKA
   rate = Spine * D137_PKA * kcat12
   with kcat12 = 2.7
38. D137_dephospho_by_PP2C: D137_PP2C => D + PP2C
   rate = Spine * D137_PP2C * kcat13
   with kcat13 = 3
39. D137_PP2C_unbinding: D137_PP2C => D137 + PP2C
   rate = Spine * D137_PP2C * koff13
   with koff13 = 12
40. D34:75_CK1_binding: D34:75 + CK1 => D34:75_CK1
   rate = Spine * D34_75 * CK1 * kon14
   with kon14 = 4.4e+06
41. D34:137_CDK5_binding: D34:137 + CDK5 => D34:137_CDK5
   rate = Spine * D34_137 * CDK5 * kon18
   with kon18 = 5.6e+06
42. D34:137_CDK5_unbinding: D34:137_CDK5 => D34:137 + CDK5
   rate = Spine * D34_137_CDK5 * koff18
   with koff18 = 12
43. D34:75_CK1_unbinding: D34:75_CK1 => D34:75 + CK1
   rate = Spine * D34_75_CK1 * koff14
   with koff14 = 12
44. D34:75_phospho_by_CK1_on_137: D34:75_CK1 => D34:75:137 + CK1
   rate = Spine * D34_75_CK1 * kcat14
   with kcat14 = 3
45. D34:137_phospho_by_CDK5_on_75: D34:137_CDK5 => D34:75:137 + CDK5
   rate = Spine * D34_137_CDK5 * kcat18
   with kcat18 = 3
46. D75:137_PKA_binding: D75:137 + PKA => D75:137_PKA
   rate = Spine * D75_137 * PKA * kon21
   with kon21 = 5.6e+06
47. D75:137_phospho_by_PKA_on_34: D75:137_PKA => D34:75:137 + PKA
   rate = Spine * D75_137_PKA * kcat21
   with kcat21 = 0
48. D75:137_PKA_unbinding: D75:137_PKA => D75:137 + PKA
   rate = Spine * D75_137_PKA * koff21
   with koff21 = 10.8
49. D34:75_PP2B_binding: D34:75 + PP2B => D34:75_PP2B
   rate = Spine * D34_75 * PP2B * kon17
   with kon17 = 1e+07
50. D34:75_PP2B_unbinding: D34:75_PP2B => D34:75 + PP2B
   rate = Spine * D34_75_PP2B * koff17
   with koff17 = 1600
51. D34:75_dephopsho_by_PP2B_on_34: D34:75_PP2B => D75 + PP2B
   rate = Spine * D34_75_PP2B * kcat17
   with kcat17 = 4
52. D34:137_PP2B_binding: D34:137 + PP2B => D34:137_PP2B
   rate = Spine * D34_137 * PP2B * kon19
   with kon19 = 75000
53. D34:137_dephospho_by_PP2B_on_34: D34:137_PP2B => D137 + PP2B
   rate = Spine * D34_137_PP2B * kcat19
   with kcat19 = 0.03
54. D34:137_PP2B_unbinding: D34:137_PP2B => D34:137 + PP2B
   rate = Spine * D34_137_PP2B * koff19
   with koff19 = 0.12
55. D34:75:137_PP2B_binding: D34:75:137 + PP2B => D34:75:137_PP2B
   rate = Spine * D34_75_137 * PP2B * kon27
   with kon27 = 75000
56. D34:75:137_PP2B_unbinding: D34:75:137_PP2B => D34:75:137 + PP2B
   rate = Spine * D34_75_137_PP2B * koff27
   with koff27 = 120
57. D34:75:137_dephospho_by_PP2B_on_34: D34:75:137_PP2B => D75:137 + PP2B
   rate = Spine * D34_75_137_PP2B * kcat27
   with kcat27 = 0.03
58. D34:75_PP2A_binding: D34:75 + PP2A => D34:75_PP2A
   rate = Spine * D34_75 * PP2A * kon15
   with kon15 = 3.8e+06
59. D34:75_dephospho_by_PP2A_on_75: D34:75_PP2A => D34 + PP2A
   rate = Spine * D34_75_PP2A * kcat15
   with kcat15 = 10
60. D34:75_PP2A_unbinding: D34:75_PP2A => D34:75 + PP2A
   rate = Spine * D34_75_PP2A * koff15
   with koff15 = 24
61. D75:137_PP2A_binding: D75:137 + PP2A => D75:137_PP2A
   rate = Spine * D75_137 * PP2A * kon22
   with kon22 = 3.8e+06
62. D75:137_dephospho_by_PP2A_on_75: D75:137_PP2A => D137 + PP2A
   rate = Spine * D75_137_PP2A * kcat22
   with kcat22 = 10
63. D75:137_PP2A_unbinding: D75:137_PP2A => D75:137 + PP2A
   rate = Spine * D75_137_PP2A * koff22
   with koff22 = 24
64. D34:75:137_PP2A_binding: D34:75:137 + PP2A => D34:75:137_PP2A
   rate = Spine * D34_75_137 * PP2A * kon25
   with kon25 = 3.8e+06
65. D34:75:137_dephospho_by_PP2A_on_75: D34:75:137_PP2A => D34:137 + PP2A
   rate = Spine * D34_75_137_PP2A * kcat25
   with kcat25 = 10
66. D34:75:137_PP2A_unbinding: D34:75:137_PP2A => D34:75:137 + PP2A
   rate = Spine * D34_75_137_PP2A * koff25
   with koff25 = 24
67. D34:75_PP2AP_binding: D34:75 + PP2AP => D34:75_PP2AP
   rate = Spine * D34_75 * PP2AP * kon16
   with kon16 = 1.7e+07
68. D34:75_dephospho_by_PP2AP_on_75: D34:75_PP2AP => D34 + PP2AP
   rate = Spine * D34_75_PP2AP * kcat16
   with kcat16 = 24
69. D34:75_PP2AP_unbinding: D34:75_PP2AP => D34:75 + PP2AP
   rate = Spine * D34_75_PP2AP * koff16
   with koff16 = 40
70. D75:137_PP2AP_binding: D75:137 + PP2AP => D75:137_PP2AP
   rate = Spine * D75_137 * PP2AP * kon23
   with kon23 = 1.7e+07
71. D75:137_dephospho_by_PP2AP_on_75: D75:137_PP2AP => D137 + PP2AP
   rate = Spine * D75_137_PP2AP * kcat23
   with kcat23 = 24
72. D75:137_PP2AP_unbinding: D75:137_PP2AP => D75:137 + PP2AP
   rate = Spine * D75_137_PP2AP * koff23
   with koff23 = 40
73. D34:75:137_dephospho_by_PP2AP_on 75: D34:75:137_PP2AP => D34:137 + PP2AP
   rate = Spine * D34_75_137_PP2AP * kcat26
   with kcat26 = 24
74. D34:75:137_PP2AP_binding: D34:75:137 + PP2AP => D34:75:137_PP2AP
   rate = Spine * D34_75_137 * PP2AP * kon26
   with kon26 = 1.7e+07
75. D34:75:137_PP2AP_unbinding: D34:75:137_PP2AP => D34:75:137 + PP2AP
   rate = Spine * D34_75_137_PP2AP * koff26
   with koff26 = 40
76. D34:137_PP2C_binding: D34:137 + PP2C => D34:137_PP2C
   rate = Spine * D34_137 * PP2C * kon20
   with kon20 = 7.5e+06
77. D34:137_dephospho_by_PP2C_on_137: D34:137_PP2C => D34 + PP2C
   rate = Spine * D34_137_PP2C * kcat20
   with kcat20 = 3
78. D34:137_PP2C_unbinding: D34:137_PP2C => D34:137 + PP2C
   rate = Spine * D34_137_PP2C * koff20
   with koff20 = 12
79. D75:137_PP2C_binding: D75:137 + PP2C => D75:137_PP2C
   rate = Spine * D75_137 * PP2C * kon24
   with kon24 = 7.5e+06
80. D75:137_dephospho_by_PP2C_137: D75:137_PP2C => D75 + PP2C
   rate = Spine * D75_137_PP2C * kcat24
   with kcat24 = 3
81. D75:137_PP2C_unbinding: D75:137_PP2C => D75:137 + PP2C
   rate = Spine * D75_137_PP2C * koff24
   with koff24 = 12
82. D34:75:137_PP2C_binding: D34:75:137 + PP2C => D34:75:137_PP2C
   rate = Spine * D34_75_137 * PP2C * kon28
   with kon28 = 7.5e+06
83. D34:75:137_dephospho_by_PP2C_on_137: D34:75:137_PP2C => D34:75 + PP2C
   rate = Spine * D34_75_137_PP2C * kcat28
   with kcat28 = 3
84. D34:75:137_PP2C_unbinding: D34:75:137_PP2C => D34:75:137 + PP2C
   rate = Spine * D34_75_137_PP2C * koff28
   with koff28 = 12
85. CK1P_PP2B_binding: CK1P + PP2B => CK1P_PP2B
   rate = Spine * CK1P * PP2B * kon29
   with kon29 = 3e+07
86. CK1P_PP2B_unbinding: CK1P_PP2B => CK1P + PP2B
   rate = Spine * CK1P_PP2B * koff29
   with koff29 = 24
87. CK1P_dephospho_by_PP2B: CK1P_PP2B => CK1 + PP2B
   rate = Spine * CK1P_PP2B * kcat29
   with kcat29 = 6
88. CK1_phosphorylation: CK1 => CK1P
   rate = Spine * CK1 * kcat30
   with kcat30 = 1
89. PDE_PKA_binding: PDE + PKA => PDE_PKA
   rate = Spine * PDE * PKA * kon31
   with kon31 = 6e+06
90. PDE_phospho_by_PKA: PDE_PKA => PDEP + PKA
   rate = Spine * PDE_PKA * kcat31
   with kcat31 = 9
91. PDE_PKA_unbinding: PDE_PKA => PDE + PKA
   rate = Spine * PDE_PKA * koff31
   with koff31 = 36
92. PDEP_dephospho: PDEP => PDE
   rate = Spine * PDEP * kcat32
   with kcat32 = 0.1
93. PP2A_PKA_binding: PP2A + PKA => PP2A_PKA
   rate = Spine * PP2A * PKA * kon33
   with kon33 = 1e+07
94. PP2A_PKA_unbinding: PP2A_PKA => PP2A + PKA
   rate = Spine * PP2A_PKA * koff33
   with koff33 = 16
95. PP2A_phospho_by_PKA: PP2A_PKA => PP2AP + PKA
   rate = Spine * PP2A_PKA * kcat33
   with kcat33 = 4
96. PP2AP_dephospho: PP2AP => PP2A
   rate = Spine * PP2AP * kcat34
   with kcat34 = 5
97. PP2Binactive_Ca_binding: PP2Binactive + 2 Ca => PP2BinactiveCa2
   rate = Spine * PP2Binactive * Ca * Ca * kon35
   with kon35 = 1e+15
98. PP2B_activation: PP2BinactiveCa2 + 2 Ca => PP2B
   rate = Spine * PP2BinactiveCa2 * Ca * Ca * kon36
   with kon36 = 3e+15
99. PP2BinactiveCa2_Ca_unbinding: PP2BinactiveCa2 => PP2Binactive + 2 Ca
   rate = Spine * PP2BinactiveCa2 * koff35
   with koff35 = 1
100. PP2B_inactivation: PP2B => PP2BinactiveCa2 + 2 Ca
   rate = Spine * PP2B * koff36
   with koff36 = 1
101. R2C2_cAMP_binding: R2C2 + cAMP => cAMP_R2C2
   rate = Spine * R2C2 * cAMP * kon37
   with kon37 = 5.4e+07
102. cAMP_R2C2_binding_by_cAMP: cAMP_R2C2 + cAMP => cAMP2_R2C2
   rate = Spine * cAMP_R2C2 * cAMP * kon38
   with kon38 = 5.4e+07
103. cAMP2_R2C2_binding_by_cAMP: cAMP2_R2C2 + cAMP => cAMP3_R2C2
   rate = Spine * cAMP2_R2C2 * cAMP * kon39
   with kon39 = 7.5e+07
104. cAMP3_R2C2_binding_by_cAMP: cAMP3_R2C2 + cAMP => cAMP4_R2C2
   rate = Spine * cAMP3_R2C2 * cAMP * kon40
   with kon40 = 7.5e+07
105. cAMP_R2C2_unbinding: cAMP_R2C2 => R2C2 + cAMP
   rate = Spine * cAMP_R2C2 * koff37
   with koff37 = 33
106. cAMP2_R2C2_unbinding: cAMP2_R2C2 => cAMP_R2C2 + cAMP
   rate = Spine * cAMP2_R2C2 * koff38
   with koff38 = 33
107. cAMP3_R2C2_unbinding: cAMP3_R2C2 => cAMP2_R2C2 + cAMP
   rate = Spine * cAMP3_R2C2 * koff39
   with koff39 = 110
108. cAMP4_R2C2_unbinding: cAMP4_R2C2 => cAMP3_R2C2 + cAMP
   rate = Spine * cAMP4_R2C2 * koff40
   with koff40 = 32.5
109. cAMP4_R2C_PKA_binding: cAMP4_R2C + PKA => cAMP4_R2C2
   rate = Spine * cAMP4_R2C * PKA * kon41
   with kon41 = 1.8e+07
110. cAMP4_R2C2_PKA_unbinding: cAMP4_R2C2 => cAMP4_R2C + PKA
   rate = Spine * cAMP4_R2C2 * koff41
   with koff41 = 60
111. cAMP4_R2_PKA_binding: cAMP4_R2 + PKA => cAMP4_R2C
   rate = Spine * cAMP4_R2 * PKA * kon42
   with kon42 = 1.8e+07
112. cAMP4_R2C_PKA_unbinding: cAMP4_R2C => cAMP4_R2 + PKA
   rate = Spine * cAMP4_R2C * kon43
   with kon43 = 60
113. cAMP_PDE_binding: cAMP + PDE => cAMP_PDE
   rate = Spine * cAMP * PDE * kon44
   with kon44 = 2.52e+06
114. cAMP_PDE_unbinding: cAMP_PDE => cAMP + PDE
   rate = Spine * cAMP_PDE * koff44
   with koff44 = 40
115. cAMP_PDE_degradation: cAMP_PDE => AMP + PDE
   rate = Spine * cAMP_PDE * kcat44
   with kcat44 = 10
116. cAMP_PDEP_binding: cAMP + PDEP => cAMP_PDEP
   rate = Spine * cAMP * PDEP * kon45
   with kon45 = 5.04e+06
117. cAMP_PDEP_unbinding: cAMP_PDEP => cAMP + PDEP
   rate = Spine * cAMP_PDEP * koff45
   with koff45 = 80
118. cAMP_PDEP_degradation: cAMP_PDEP => AMP + PDEP
   rate = Spine * cAMP_PDEP * kcat45
   with kcat45 = 20
119. Ca_in: Empty => Ca
   rate = Spine * k57
120. Ca_destroy: Ca => Empty
   rate = Spine * Ca * k58
   with k58 = 1.7
121. D34:75_PP2ACa_binding: D34:75 + PP2ACa => D34:75_PP2ACa
   rate = Spine * D34_75 * PP2ACa * kon46
   with kon46 = 3.8e+06
122. D34:75:137_PP2ACa_binding: D34:75:137 + PP2ACa => D34:75:137_PP2ACa
   rate = Spine * D34_75_137 * PP2ACa * kon47
   with kon47 = 3.8e+06
123. D34:75:137_dephospho_by_PP2ACa_on_75: D34:75:137_PP2ACa => D34:137 + PP2ACa
   rate = Spine * D34_75_137_PP2ACa * kcat47
   with kcat47 = 10
124. D34:75:137_PP2ACa_unbinding: D34:75:137_PP2ACa => D34:75:137 + PP2ACa
   rate = Spine * D34_75_137_PP2ACa * koff47
   with koff47 = 6
125. D34:75_dephospho_by_PP2ACa_on_75: D34:75_PP2ACa => D34 + PP2ACa
   rate = Spine * D34_75_PP2ACa * kcat46
   with kcat46 = 10
126. D34:75_PP2ACa_unbinding: D34:75_PP2ACa => D34:75 + PP2ACa
   rate = Spine * D34_75_PP2ACa * koff46
   with koff46 = 6
127. D75_PP2ACa_binding: D75 + PP2ACa => D75_PP2ACa
   rate = Spine * D75 * PP2ACa * kon48
   with kon48 = 3.8e+06
128. D75:137_PP2ACa_binding: D75:137 + PP2ACa => D75:137_PP2ACa
   rate = Spine * D75_137 * PP2ACa * kon49
   with kon49 = 3.8e+06
129. D75:137_dephospho_by_PP2ACa_on_75: D75:137_PP2ACa => D137 + PP2ACa
   rate = Spine * D75_137_PP2ACa * kcat49
   with kcat49 = 10
130. D75:137_PP2ACa_unbinding: D75:137_PP2ACa => D75:137 + PP2ACa
   rate = Spine * D75_137_PP2ACa * koff49
   with koff49 = 6
131. D75_dephospho_by_PP2ACa_on_75: D75_PP2ACa => D + PP2ACa
   rate = Spine * D75_PP2ACa * kcat48
   with kcat48 = 10
132. D75_PP2ACa_unbinding: D75_PP2ACa => D75 + PP2ACa
   rate = Spine * D75_PP2ACa * koff48
   with koff48 = 6
133. D34:75_PP2APCa_binding: D34:75 + PP2APCa => D34:75_PP2APCa
   rate = Spine * D34_75 * PP2APCa * kon50
   with kon50 = 1.7e+07
134. D34:75:137_PP2APCa_binding: D34:75:137 + PP2APCa => D34:75:137_PP2APCa
   rate = Spine * D34_75_137 * PP2APCa * kon51
   with kon51 = 1.7e+07
135. D34:75:137_dephospho_by_PP2APCa_on_75: D34:75:137_PP2APCa => PP2APCa + D34:137
   rate = Spine * D34_75_137_PP2APCa * kcat51
   with kcat51 = 24
136. D34:75:137_PP2APCa_unbinding: D34:75:137_PP2APCa => D34:75:137 + PP2APCa
   rate = Spine * D34_75_137_PP2APCa * koff51
   with koff51 = 10
137. D34:75_dephospho_by_PP2APCa_on_75: D34:75_PP2APCa => D34 + PP2APCa
   rate = Spine * D34_75_PP2APCa * kcat50
   with kcat50 = 24
138. D34:75_PP2APCa_unbinding: D34:75_PP2APCa => D34:75 + PP2APCa
   rate = Spine * D34_75_PP2APCa * koff50
   with koff50 = 10
139. D75_PP2APCa_binding: D75 + PP2APCa => D75_PP2APCa
   rate = Spine * D75 * PP2APCa * kon52
   with kon52 = 1.7e+07
140. D75:137_PP2APCa_binding: D75:137 + PP2APCa => D75:137_PP2APCa
   rate = Spine * D75_137 * PP2APCa * kon53
   with kon53 = 1.7e+07
141. D75:137_dephospho_by_PP2APCa_on_75: D75:137_PP2APCa => D137 + PP2APCa
   rate = Spine * D75_137_PP2APCa * kcat53
   with kcat53 = 24
142. D75:137_PP2APCa_unbinding: D75:137_PP2APCa => D75:137 + PP2APCa
   rate = Spine * D75_137_PP2APCa * koff53
   with koff53 = 10
143. D75_dephospho_by_PP2APCa_on_75: D75_PP2APCa => D + PP2APCa
   rate = Spine * D75_PP2APCa * kcat52
   with kcat52 = 24
144. D75_PP2APCa_unbinding: D75_PP2APCa => D75 + PP2APCa
   rate = Spine * D75_PP2APCa * koff52
   with koff52 = 10
145. PP2A_Ca_binding: Ca + PP2A => PP2ACa
   rate = Spine * PP2A * Ca * kon54
   with kon54 = 200000
146. PP2A_Ca_unbinding: PP2ACa => PP2A + Ca
   rate = Spine * PP2ACa * koff54
   with koff54 = 1
147. PP2ACa_PKA_binding: PP2ACa + PKA => PP2ACa_PKA
   rate = Spine * PKA * PP2ACa * kon55
   with kon55 = 1e+07
148. PP2ACa_phospho_by_PKA: PP2ACa_PKA => PP2APCa + PKA
   rate = Spine * PP2ACa_PKA * kcat55
   with kcat55 = 4
149. PP2AP_Ca_binding: PP2AP + Ca => PP2APCa
   rate = Spine * PP2AP * Ca * kon56
   with kon56 = 200000
150. PP2APCa_unbinding: PP2APCa => PP2AP + Ca
   rate = Spine * PP2APCa * koff56
   with koff56 = 1
151. PP2APCa_dephospho: PP2APCa => PP2ACa
   rate = Spine * PP2APCa * kcat56
   with kcat56 = 5
152. PP2ACa_PKA_unbinding: PP2ACa_PKA => PP2ACa + PKA
   rate = Spine * PP2ACa_PKA * koff55
   with koff55 = 16

Parameters
k57 (ca_in) = 2.5e-08; cAMP_delay = 400; cAMP_Ca_delay = 50; kon_high = 6.6e-06; spike_duration = 2; spike_interval = 2; kon_low = 2.5e-08

Events
- cAMP_pulse: when time >= cAMP_delay, set cAMP = 6.6e-06
- ca_on1: when time >= cAMP_delay + cAMP_Ca_delay, set k57 = kon_high
- ca_on2: when time >= cAMP_delay + cAMP_Ca_delay + 1 * (spike_duration + spike_interval), set k57 = kon_high
- ca_off: when time >= cAMP_delay + cAMP_Ca_delay + spike_duration, set k57 = kon_low
- Ca_on3: when time >= cAMP_delay + cAMP_Ca_delay + 2 * (spike_duration + spike_interval), set k57 = kon_high
- ca_on4: when time >= cAMP_delay + cAMP_Ca_delay + 3 * (spike_duration + spike_interval), set k57 = kon_high
- ca_on5: when time >= cAMP_delay + cAMP_Ca_delay + 4 * (spike_duration + spike_interval), set k57 = kon_high
- ca_on6: when time >= cAMP_delay + cAMP_Ca_delay + 5 * (spike_duration + spike_interval), set k57 = kon_high
- ca_on7: when time >= cAMP_delay + cAMP_Ca_delay + 6 * (spike_duration + spike_interval), set k57 = kon_high
- ca_on8: when time >= cAMP_delay + cAMP_Ca_delay + 7 * (spike_duration + spike_interval), set k57 = kon_high
- ca_on9: when time >= cAMP_delay + cAMP_Ca_delay + 8 * (spike_duration + spike_interval), set k57 = kon_high
- ca_on10: when time >= cAMP_delay + cAMP_Ca_delay + 9 * (spike_duration + spike_interval), set k57 = kon_high
- ca_off2: when time >= cAMP_delay + cAMP_Ca_delay + spike_duration + 1 * (spike_interval + spike_duration), set k57 = kon_low
- ca_off3: when time >= cAMP_delay + cAMP_Ca_delay + spike_duration + 2 * (spike_interval + spike_duration), set k57 = kon_low
- ca_off4: when time >= cAMP_delay + cAMP_Ca_delay + spike_duration + 3 * (spike_interval + spike_duration), set k57 = kon_low
- ca_off5: when time >= cAMP_delay + cAMP_Ca_delay + spike_duration + 4 * (spike_interval + spike_duration), set k57 = kon_low
- ca_off6: when time >= cAMP_delay + cAMP_Ca_delay + spike_duration + 5 * (spike_interval + spike_duration), set k57 = kon_low
- ca_off7: when time >= cAMP_delay + cAMP_Ca_delay + spike_duration + 6 * (spike_interval + spike_duration), set k57 = kon_low
- ca_off8: when time >= cAMP_delay + cAMP_Ca_delay + spike_duration + 7 * (spike_interval + spike_duration), set k57 = kon_low
- ca_off9: when time >= cAMP_delay + cAMP_Ca_delay + spike_duration + 8 * (spike_interval + spike_duration), set k57 = kon_low
- ca_off10: when time >= cAMP_delay + cAMP_Ca_delay + spike_duration + 9 * (spike_interval + spike_duration), set k57 = kon_low

This is Fernandez2006_ModelB (BioModels BIOMD0000000153).

Organism: Homo sapiens
Publication: PMID 17194217
Annotated as: GO:0007212, GO:0035235